Extrinsic and intrinsic apoptotic pathway
Ischemia and Reperfusion Injury in Kidney Transplantation: Relevant Mechanisms in Injury and Repair. Gertrude J. Nieuwenhuijs-Moeke, et al. J Clin Med. 2020 Jan;9(1):253. PMC7019324, Figure 2

Extrinsic and intrinsic apoptotic pathway. The intrinsic pathway is mediated by intracellular signals of cell stress leading to an increase in the BH3 only proteins (members of the B-cell lymphoma 2 (Bcl-2) family) resulting in an inhibition of the protectors and activation of the effectors. The effectors Bax and Bad increase the permeability of the mitochondrial membrane (MOMP: mitochondrial outer membrane permeabilisation) resulting in leakage of apoptotic proteins. One of these proteins, known as second mitochondria-derived activator of caspases (SMAC), binds to proteins that inhibit apoptosis (IAPs, by suppression of the caspase proteins) causing an inactivation of these IAPs. Another protein released from the mitochondria is cytochrome c, which binds to Apoptotic protease activating factor-1 (Apaf-1) and ATP. This complex binds to procaspase-9 creating a complex, the apoptosome. The apoptosome cleaves procaspase-9 to its active form of caspase-9, which in turn is able to activate the effector caspase-3. The extrinsic pathway is mediated through receptors of the tumor necrosis factor (TNF) receptor (TNFR) family either via the TNF path or the Fas (first apoptosis signal) path. In the TNF path binding of TNF-α to a trimeric complex of TNFR1 molecules induces activation of the intracellular death domain and the formation of the receptor-bound complex 1 made up of TNF receptor-associated death domain (TRADD), receptor-interacting protein kinase 1 (RIPK1), two ubiquitin ligases (TNFR-associated factor (TRAF)-2 and cellular inhibitors of apoptosis (clAP)1/2) and the linear ubiquitin assembly complex (LUBAC). This complex 1 can lead to a pro-survival pathway or to apoptosis. In case of apoptosis the TRADD dependant complex IIa (consisting of TRADD, Fas-associated death domain protein (FADD) and caspase-8) or the RIPK-1 dependant complex IIb also known as the ripoptosome (consisting FADD, RIPK1, RIPK3 and caspase-8) is formed. In the Fas path, presence of the Fas ligand (FasL, expressed on cytotoxic T lymphocytes) causes three Fas receptors (CD95) to trimirize. This clustering and binding to the FasL initiates binding of FADD. Three procaspase-8 or -10 molecules can then interact with the complex by their own death effector domains. The complex formed is the death-inducing signalling complex (DISC) which cleaves and activates procaspase-8 and 10. Activation of the initiator caspase-8 by both paths directly activates other members of the caspase signalling cascade such as the effector caspase-3 but also can lead to an increase in BH3-only proteins (Bim, Bid) and trigger the intrinsic pathway).

Possible Homo sapiens genes, matched automatically to the figure's text: FADD, TRADD, OMP, BID
